MAU2-NIPBL complex
Homo sapiens, CORUM

In experiments, looping on DNA molecules occurred only when cohesin and MAU2-NIPBL were introduced simultaneously.

Functions: maintenance of mitotic sister chromatid cohesion
Cell line: HeLa cells
Purification: anti tag coimmunoprecipitation
Reference: PMID 31753851

Subunits (2):
- NIPBL (NIPBL cohesin loading factor): Nipped-B-like protein
- MAU2 (MAU2 sister chromatid cohesion factor): MAU2 chromatid cohesion factor homolog
